C1b-C2b:*-*:C1a+C5a-C1a+C2c; C5a-C2c:O5a+*-*+N1a:C1b+C6a-C2b+C6a
KEGG reaction class RC02311 (atom-type changes at the reaction centre, the different atoms and the matched atoms)

Substrate-product pairs
- 2-Oxobutanoate / 2-Aminobut-2-enoate

Reactions
- 2-Aminobut-2-enoate + H2O <=> 2-Oxobutanoate + Ammonia (R08637)
